# Unkeito
KEGG drug D06919

## Properties
Component: Pinellia tuber, Ophiopogon tuber, Japanese angelica root, Peony root, Moutan bark, Ginseng, Glycyrrhiza, Cnidium rhizome, Cinnamon bark, Evodia fruit, Ginger, (Gelatin | Asini corii collas)

## Efficacy
Analgesic, Anti-inflammatory, Emmenagogue, Sedative-hypnotic

## Classification
Therapeutic category of drugs in Japan > 5  Crude drugs and Chinese medicine formulations > 52  Traditional Chinese medicines > 520  Traditional Chinese medicines > 5200  Traditional Chinese medicines
Classification of Japanese OTC drugs > Kampo preparations > 78 Kampo formulas (210 formulas)
Risk category of Japanese OTC drugs > Second-class OTC drugs > TCM formulas > Unkeito
Traditional Chinese Medicine in Japan > Formulas > Formulas for warming the interior > Formulas for warming the interior
Traditional Chinese Medicine in Japan > Formulas > Formulas for blood > Formulas for replenishing blood

## Comment
Therapeutic category: 5200
Product: D06919<JP>

## Cross-references
PubChem: 51091261
